AAD-2004
Homo sapiens, Comparative Toxicogenomics Database, MeSH C575912

AAD-2004 results in decreased activity of protein:
- PTGES (PMID 22537108)
